Activators and suppressors of OCT4 in cancer stem cells
Role of OCT4 in cancer stem-like cells and chemotherapy resistance. Ismail S. Mohiuddin, et al. Biochim Biophys Acta Mol Basis Dis. :S0925-4439(19)30079-1. PMC6754810, Figure 1

Activators and suppressors of OCT4 in cancer stem cells. Five representative pathways of OCT4 activation or suppression are illustrated. (1) WNT/NOTCH pathway: ATG7 activates β-catenin via an unknown mechanism in the WNT pathway, and then β-catenin binds to TCF and transcriptionally activate OCT4. (2) PI3K pathway: FOXC1 in the PI3K pathway activates β-catenin which increases gene transcription of POU5F1 and OCT4 protein in turn. (3) HIF: HIF2-α increases OCT4 expression via NF-κB activation. (4) Hypoxia: Hypoxia suppresses post-transcriptional OCT4 protein activity by inhibiting SENP1 which removes sumoylation (Su) from OCT4. Post-translational sumoylation of OCT4 reduces OCT4 protein activity. (5) Other pathways: VEGFC/VEGFR3 activates OCT4 via TGF-β1 and TALE/Cas9. ATG7: Autophagy-related protein 7, TCF: transcription factor 3, FOXC1: forkhead box protein C1, HIF2-α: hypoxia-inducible factor-alpha, NF-κB: nuclear factor kappa-light-chain-enhancer of activated B cells, SENP1: Sentrin-specific protease 1, VEGFC/VEGFR3: vascular endothelial growth factor C/ vascular endothelial growth factor receptor 3, TGF-β 1: transforming growth factor beta 1, Su: sumoylation, TALE/Cas9: transcription activator-like effector protein (TALE) and RNA-guided clustered regularly interspaced short palindromic repeats (CRISPR)/CRISPR associated (Cas9) system.

Candidate Homo sapiens genes, from OCR of the figure and alias matching: APC, FOXC1, ATG7, CTNNB1, VEGFC, SENP1
